Type: protein
Organism: Homo sapiens

Curated causal relations that act on it:
1. CDCA5 (Sororin) down-regulates the activity of [this protein] by binding.
  Evidence (PMID 21111234; Drosophila melanogaster): We show that DNA replication and cohesin acetylation promote binding of Sororin to cohesin, and that Sororin displaces [this protein] from its binding partner Pds5.

Regulated entity: WAPL
Identifier: Q7Z5K2
Protein name: Wings apart-like protein homolog